ZNF395: innate immunity interactions
Curated in InnateDB. Organism: Homo sapiens.

ZNF395 interacts with ELAVL1 (physical association; ZNF395 rna). anti bait coimmunoprecipitation, epithelial cell, cervical cancer cell line, PMID 19322201